L-lysyl-/S-(2E,6E,10E)-geranylgeranyl-L-cysteinyl-[protein] + hexadecanoyl-CoA = N(6)-hexadecanoyl-L-lysyl-/S-(2E,6E,10E)-geranylgeranyl-L-cysteinyl-[protein] + CoA + H(+)
Rhea reaction RHEA:59768

Participants:
- L-lysyl-/S-(2E,6E,10E)-geranylgeranyl-L-cysteinyl-[protein]: GENERIC:17936; reactive part L-lysine residue (CHEBI:29969); reactive part S-geranylgeranyl-L-cysteine residue (CHEBI:86021)
- hexadecanoyl-CoA [palmitoyl-CoA(4−)]: CHEBI:57379; formula C37H62N7O17P3S, charge -4; SMILES CCCCCCCCCCCCCCCC(=O)SCCNC(=O)CCNC(=O)[C@H](O)C(C)(C)COP(=O)([O-])OP(=O)([O-])OC[C@H]1O[C@@H](n2cnc3c(N)ncnc32)[C@H](O)[C@@H]1OP(=O)([O-])[O-]
- N(6)-hexadecanoyl-L-lysyl-/S-(2E,6E,10E)-geranylgeranyl-L-cysteinyl-[protein]: GENERIC:17953; reactive part S-geranylgeranyl-L-cysteine residue (CHEBI:86021); reactive part N(6)-hexadecanoyl-L-lysine residue (CHEBI:138936)
- CoA [coenzyme A(4−)]: CHEBI:57287; formula C21H32N7O16P3S, charge -4; SMILES CC(C)(COP(=O)([O-])OP(=O)([O-])OC[C@H]1O[C@@H](n2cnc3c(N)ncnc32)[C@H](O)[C@@H]1OP(=O)([O-])[O-])[C@@H](O)C(=O)NCCC(=O)NCCS
- H(+) [hydron]: CHEBI:15378; formula H, charge 1; SMILES [H+]
Reaction SMILES (left to right): *N[C@@H](CCCC[NH3+])C(*)=O.*N[C@@H](CSC/C=C(\C)CC/C=C(\C)CC/C=C(\C)CCC=C(C)C)C(*)=O.CCCCCCCCCCCCCCCC(=O)SCCNC(=O)CCNC(=O)[C@H](O)C(C)(C)COP(=O)([O-])OP(=O)([O-])OC[C@H]1O[C@@H](N2C=NC3=C2N=CN=C3N)[C@H](O)[C@@H]1OP(=O)([O-])[O-]>>*N[C@@H](CSC/C=C(\C)CC/C=C(\C)CC/C=C(\C)CCC=C(C)C)C(*)=O.*N[C@@H](CCCCNC(=O)CCCCCCCCCCCCCCC)C(*)=O.CC(C)(COP(=O)([O-])OP(=O)([O-])OC[C@H]1O[C@@H](N2C=NC3=C2N=CN=C3N)[C@H](O)[C@@H]1OP(=O)([O-])[O-])[C@@H](O)C(=O)NCCC(=O)NCCS.[H+]
Status: approved, chemically balanced.
Gene Ontology function: GO:0140772 CoA-dependent peptidyl-lysine N6-palmitoyltransferase activity
Comment: The substrate has to be geranylgeranylated for the acylation reaction to take place.
Specific form of: an acyl-CoA + L-lysyl-[protein] = N(6)-acyl-L-lysyl-[protein] + CoA + H(+) (RHEA:53916)

Enzymes curated in Swiss-Prot (2 proteins, 2 organisms):
- Vibrio cholerae serotype O1 (strain ATCC 39315 / El Tor Inaba N16961): rtxA, Multifunctional-autoprocessing repeats-in-toxin (Q9KS12; physiological direction left-to-right; experimental; PMID:29074776)
- Vibrio vulnificus: CRN52_02910, Multifunctional-autoprocessing repeats-in-toxin (A0A2S3R7M0; physiological direction left-to-right; by similarity)

Literature: PMID:29074776
